PMCH (Homo sapiens): relations recorded in Comparative Toxicogenomics Database

PMCH is affected by Mercury [PMID 19937285]; calcitriol [PMID 21592394]; methylmercury chloride [PMID 34089799]; nickel atom [PMID 25583101]; silicon dioxide [PMID 25895662]; testosterone [PMID 21592394]; thimerosal [PMID 27188386].